Reaction: (8R)-hydroxy-(11S,12S)-epoxy-(5Z,9E,14Z)-eicosatrienoate = (12S)-hydroperoxy-(5Z,8Z,10E,14Z)-eicosatetraenoate
Mass and charge balanced.
Compounds:
- (8R)-hydroxy-(11S,12S)-epoxy-(5Z,9E,14Z)-eicosatrienoate (MNXM1364261; chebi:75233), C20H31O4, charge -1, SMILES CCCCC/C=C\C[C@@H]1O[C@H]1/C=C/[C@H](O)C/C=C\CCCC(=O)[O-]
- (12S)-hydroperoxy-(5Z,8Z,10E,14Z)-eicosatetraenoate (MNXM1368929; chebi:57444), C20H31O4, charge -1, SMILES CCCCC/C=C\C[C@@H](/C=C/C=C\C/C=C\CCCC(=O)[O-])OO

The same reaction in each source database:
- MetaCyc: (12S)-HpETE => hepoxilin A3
- Rhea: (12S)-hydroperoxy-(5Z,8Z,10E,14Z)-eicosatetraenoate = (8R)-hydroxy-(11S,12S)-epoxy-(5Z,9E,14Z)-eicosatrienoate

Names: hydroperoxy icosatetraenoate isomerase
EC numbers: 5.4.4.7 (hydroperoxy icosatetraenoate isomerase)
Source identifiers: MetaCyc RXN-14948, Rhea 37955
MetaNetX MNXR196838
